Glycochenodeoxycholic Acid
Rattus, Comparative Toxicogenomics Database, MeSH D005999

Interactions in context:
- ABCB11 protein affects the transport of Glycochenodeoxycholic Acid (PMID 15297262)
- SLC10A1 protein affects the transport of Glycochenodeoxycholic Acid (PMID 15297262)
